Organism: Campylobacter coli RM2228
Source: RegPrecise 3
Regulator type: RNA regulatory element
Size: 1 genes in 1 operons
Method: comparative genomics reconstruction; positions are relative to the first gene's start codon

Regulated operons:
Operon thiC
  Element: AAACATAAATGACGG... at -150 (score 54.8)
  thiC (CCO0544): Thiamine biosynthesis protein ThiC

Regulon: TPP regulon
Biological process: Riboflavin biosynthesis
Effector: Thiamine pyrophosphate
Regulator family: RF00059
Regulog: TPP - Campylobacteraceae
